Organism: Homo sapiens
Assembly: Heterotrimer

Components:
- iron(3+) (CHEBI:29034), 1 copy
- zinc(2+) (CHEBI:29105), 1 copy
- calcium(2+) (CHEBI:29108), 8 copies
- PPP3R1 (Calcineurin subunit B type 1, UniProt P63098), 1 copy
- PPP3CA (Protein phosphatase 3 catalytic subunit alpha, UniProt Q08209), 1 copy
- one of CALM1 (Calmodulin-1, UniProt P0DP23), CALM2 (Calmodulin-2, UniProt P0DP24), CALM3 (Calmodulin-3, UniProt P0DP25), 1 copy

EC: 3.1.3.16
Rhea reactions: RHEA:47004, RHEA:20629
Reactome: R-HSA-2025947
PDB structures: 1aui, 4q5u, 2w73, 2r28, 2jzi
Evidence: biological system reconstruction evidence based on inference from background scientific knowledge used in manual assertion (ECO:0005547)
References: PMID 11123943, PMID 17640527, PMID 9660947, PMID 22688515, PMID 22343722, PMID 15757646, PMID 27597899, PMID 8631904, PMID 18296442, PMID 11015619, PMID 25144868, PMID 19404396, PMID 18384083, PMID 8524402

Complex: Calcineurin-Calmodulin complex, alpha-R1 variant
Complex Portal accession: CPX-1003
Also called: PP2BA-CANB1-CALM complex; Protein phosphatase 2B complex; Protein phosphatase 3 complex; CALM1:PPP3CA:PPP3R1; CALM2:PPP3CA:PPP3R1; CALM3:PPP3CA:PPP3R1; PP2B complex; CnA-CnB-Calm complex

A calcium-dependent, calmodulin-stimulated protein phosphatase complex that is activated by elevated cytoplasmic calcium ion concentrations. Important for many cellular activities such as homeostasis, angiogenesis, myogenesis, adipogenesis, osteogenesis, chondrocyte differentiation, cardiovascular system development, pancreatic beta-cell proliferation, hair follicle cell differentiation and remodeling, and activities of cells of the immune. Plays a pivotal role during nervous system development and in various functions of mature central and peripheral nervous system. Regulates the NFAT signaling cascade by binding to and dephosphorylating NFAT leading to nuclear translocation of this larger complex and increasing the DNA-binding affinity of the NFAT family of transcription factors. Calcineurin also promotes nuclear retention of NFAT by masking nuclear export signals (NES) and preventing NES-dependent nuclear export. Altered calcineurin-NFAT activation can mediate both neuroprotective and neurodegenerative signals and is linked to pathological features of neurodegenerative diseases such as amyotrophic lateral sclerosis, Huntingtons, Parkinsons, and Alzheimers diseases. Modulates Ca2+-dependent inactivation (CDI) of voltage-gated L-type Ca2+ channels. CDI is initiated by Ca2+ binding to channel-associated calmodulin and subsequent activation of calcineurin, which is targeted to L channels by the A-kinase-anchoring protein AKAP5 (CPX-674). Channel activity is activated by phosphorylation of AKAP5-bound Protein Kinase A.

Properties: Calcineurin substrates share a recognition sequence of the formula PxIxIT. At low calcium concentrations, the catalytic subunit (CnA) PPP3CA exists in an inactive state, where the autoinhibitory domain (AID) binds to the active-site cleft of the catalytic domain. Upon an increase in calcium concentration the regulatory subunits Calcineurin B (PPP3R1) and Calmodulin each bind four calcium ions causing a conformational change of the regulatory domain of CnA which leads to activation of the phosphatase.

Gene Ontology: calmodulin-dependent protein phosphatase activity (GO:0033192); cytosol (GO:0005829); positive regulation of calcineurin-NFAT signaling cascade (GO:0070886); calcineurin complex (GO:0005955); negative regulation of calcium ion import across plasma membrane (GO:1905949)